Caption: Proteome-metabolome correlation analysis. The metabolites and the enzymes present in pericarp extracts of control and salt-treated B. juncea plants involved in the glycolysis pathway, TCA cycle, and amino acids synthesis are shown. Green arrows pointing upward indicate the up-accumulation of enzymes in salt-treated pericarps. Brown arrows pointing upward and downward indicate up-accumulation and down-accumulation of metabolites, respectively. Numbers at the arrow head indicate fold change compared to control pericarps. P5CSA, Delta-1-pyrroline-5-carboxylate synthase A; PSAT, phosphoserine aminotransferase; SHMT, serine hydroxymethyl transferase; AGXT, Alanine glyoxylate aminotransferase; TA, transaminase.
Paper: Differential Response to Single and Combined Salt and Heat Stresses: Impact on Accumulation of Proteins and Metabolites in Dead Pericarps of Brassica juncea. Jeevan R. Singiri, et al. Int J Mol Sci. 2021 Jul;22(13):7076. PMC8267682, F4
Pathway figure: Differential Response to Single and Combined Salt and Heat Stresses: Impact on Accumulation of Proteins and Metabolites in Dead Pericarps of Brassica juncea
